Reaction: losartan carboxylic acid (MNXM1108319) [side 1] = losartan carboxylic acid (MNXM1108319) [side 2]
Mass and charge balanced. Transport between compartments.
Compounds:
- losartan carboxylic acid (MNXM1108319; chebi:74125), C22H21ClN6O2, charge 0, SMILES CCCCC1=NC(Cl)=C(C(=O)O)N1CC1=CC=C(C2=CC=CC=C2C2=NN=NN2)C=C1

The same reaction in each source database:
- BiGG: Losartan-E3174/ losartan-M6 [model boundary] = Losartan-E3174/ losartan-M6 [extracellular]
- BiGG: Losartan-E3174/ losartan-M6 [cytosol] = Losartan-E3174/ losartan-M6 [extracellular]
- BiGG: Losartan-E3174/ losartan-M6 [cytosol] = Losartan-E3174/ losartan-M6 [endoplasmic reticulum]

Names: Exchange reaction for Losartan-E3174 in portal blood; Uptake of Losartan-E3174 into hepatocytes via diffusion

Source identifiers: BiGG EX_lst4exp_e, BiGG LST4EXPTDhc, BiGG LST4EXPitr
MetaNetX MNXR156886
